Pathway: malonyl-CoA biosynthesis
Organism: Rhodopseudomonas palustris (strain BisB18)

Class: Lipid metabolism

Sub-pathway: malonyl-CoA from acetyl-CoA
Step 1 of 1: Acetyl-coenzyme A carboxylase carboxyl transferase subunit beta, gene accD (RPC_0390), UniProt Q21CC1, EC 2.1.3.15
  N(6)-carboxybiotinyl-L-lysyl-[protein] + acetyl-CoA = N(6)-biotinyl-L-lysyl-[protein] + malonyl-CoA [RHEA:54728]
  Location: Cytoplasm
  Function: Component of the acetyl coenzyme A carboxylase (ACC) complex. Biotin carboxylase (BC) catalyzes the carboxylation of biotin on its carrier protein (BCCP) and then the CO(2) group is transferred by the transcarboxylase to acetyl-CoA to form malonyl-CoA.
  Evidence for the pathway: by sequence model
